Mir539 (MGI:MGI:3619427)
GO-CAM causal activity model. Organism: Mus musculus.

Annotated activities:
- Mir539 has RNA binding [PMID 24710105]
- Mir539 acts causally upstream of or within long-term synaptic potentiation [PMID 25858512]
- Mir539 acts causally upstream of or within cellular response to phenylalanine [PMID 26822703]
- Mir539 acts causally upstream of or within regulation of mitochondrial fission [PMID 24710105]
- Mir539 acts causally upstream of or within cellular response to leukemia inhibitory factor [PMID 20439489]
- Mir539 acts causally upstream of or within negative regulation of gene expression [PMID 24710105]
Other statements:
- Mir539 (located in cytoplasm) [PMID 24710105]
- Mir539 (located in nucleus) [PMID 24710105]